U 40481
Bombyx mori, Comparative Toxicogenomics Database, MeSH C025699

U 40481 results in increased activity of protein:
- OAMB, OAR2 (PMID 27484898)

Effects on cell and tissue processes:
- [U 40481 results in increased activity of OAR2 protein] which results in increased positive regulation of cAMP-mediated signaling, in HEK293 Cells (PMID 27484898)
- U 40481 results in increased positive regulation of cAMP-mediated signaling, in HEK293 Cells (PMID 27484898)
- [U 40481 results in increased activity of OAMB protein] which results in increased positive regulation of cytosolic calcium ion concentration, in HEK293 Cells (PMID 27484898)
- U 40481 results in increased positive regulation of cytosolic calcium ion concentration, in HEK293 Cells (PMID 27484898)
